Pathway: lipopolysaccharide metabolism
Organism: Escherichia coli O45:K1 (strain S88 / ExPEC)

Class: Bacterial outer membrane biogenesis

Member: Lipopolysaccharide core heptose(II)-phosphate phosphatase, gene ais (ECS88_2401), UniProt B7MG19, EC 3.1.3.-
  Location: Periplasm
  Function: Catalyzes the dephosphorylation of heptose(II) of the outer membrane lipopolysaccharide core.
  Evidence for the pathway: by sequence model
